PAX9 (Homo sapiens): relations recorded in Comparative Toxicogenomics Database
This database curates links between chemicals and genes. Its gene-to-gene pairs are inferred by rule, often only because both genes are linked to the same chemical, so the cited papers may not show a direct effect.

PAX9 is affected by 17beta-estradiol [PMID 31614463]; 2,4-di-tert-butylphenol [PMID 36682590]; Arsenic Trioxide [PMID 26705709]; CGP 52608 [PMID 28238834]; N-Nitrosopyrrolidine [PMID 32234424]; aflatoxin B1 [PMID 27153756]; all-trans-retinoic acid [PMID 31600526]; benzo[a]pyrene [PMID 27901495, 32234424]; cadmium atom [PMID 35301059]; calcitriol [PMID 16002434]; sodium arsenite [PMID 29301061]; trichostatin A [PMID 26705709]; valproic acid [PMID 29154799].
PAX9 is in a complex with RORA.